EC 1.1.1.94: glycerol-3-phosphate dehydrogenase [NAD(P)+] (BRENDA)
Synonyms: CvGPD1, G3PD, G3PDH, glycerol 3-phosphate dehydrogenase, glycerol 3-phosphate dehydrogenase (NADP), glycerol phosphate dehydrogenase (nicotinamide adenine dinucleotide (phosphate)), GPDH, GpsA, L-glycerol-3-phosphate:NAD(P) oxidoreductase, NAD(P)H-dependent dihydroxyacetone-phosphate reductase, NAD(P)H-dependent glycerol-3-phosphate dehydrogenase, NADP-dependent glycerol-3-phosphate dehydrogenase, RP442, sn-glycerol-3-phosphate dehydrogenase
BRENDA pathways: CDP-diacylglycerol biosynthesis; lipid metabolism
KEGG pathways: Biosynthesis of secondary metabolites; Glycerophospholipid metabolism
MetaCyc pathways: 1,3-propanediol biosynthesis (engineered); C20,20 CDP-archaeol biosynthesis; C25,25 CDP-archaeol biosynthesis; CDP-diacylglycerol biosynthesis I; CDP-diacylglycerol biosynthesis II; CDP-diacylglycerol biosynthesis III; glucosylglycerol biosynthesis; glycerol-3-phosphate shuttle; phosphatidate biosynthesis (yeast)

Protein in Escherichia coli: studied in [Kito 1969, Edgar 1978b, Edgar 1980, Shen 2010, Lakshmanan 2015]; gpsA (P0A6S7) [Rho 2018]
Reaction and mechanism in Escherichia coli: sn-glycerol 3-phosphate + NAD(P)+ = glycerone phosphate + NAD(P)H + H+ (bimolecular kinetic mechanism) [Edgar 1978b]
Natural substrates and products in Escherichia coli: sn-glycerol 3-phosphate + NAD(P)+ <=> glycerone phosphate + NAD(P)H + H+ [Kito 1969]; glycerone phosphate + NAD(P)H + H+ <=> sn-glycerol 3-phosphate + NAD(P)+ (enzyme regulation, overview) [Edgar 1978b]; glycerone phosphate + NAD(P)H <=> sn-glycerol-3-phosphate + NAD(P)+ [Edgar 1980]; sn-glycerol 3-phosphate + NADP+ -> glycerone phosphate + NADPH + H+ [Lakshmanan 2015]
Substrates and products in Escherichia coli: glycerone phosphate + NAD(P)H + H+ <=> sn-glycerol 3-phosphate + NAD(P)+ (i.e. dihydroxyacetone phosphate) [Edgar 1978b]; glycerone phosphate + NAD(P)H <=> sn-glycerol-3-phosphate + NAD(P)+ (i.e. dihydroxyacetone phosphate; product: product analysis) [Edgar 1980]; glycerone phosphate + NADH + H+ -> sn-glycerol 3-phosphate + NAD+ [Edgar 1980]; glycerone phosphate + reduced nicotinamide hypoxanthine dinucleotide -> sn-glycerol-3-phosphate + oxidized nicotinamide hypoxanthine dinucleotide [Edgar 1980]
Cofactors in Escherichia coli: deamino-NAD+ (2fold activity compared to NAD+) [Kito 1969]; NAD+ [Kito 1969, Edgar 1978b, Edgar 1980]; NADP+ (2fold activity compared to NAD+) [Kito 1969]; NADH [Edgar 1978b, Edgar 1980]; NADP+ [Edgar 1978b, Lakshmanan 2015]; NADPH [Edgar 1978b]; NADP+ (B-type specificity of wild-type and feedback-resistant mutant enzyme) [Edgar 1980]; NADPH (B-type specificity of wild-type and feedback-resistant mutant enzyme) [Edgar 1980]; nicotinamide hypoxanthine dinucleotide [Edgar 1980]
Inhibitors (-) in Escherichia coli: (NH4)2SO4 (100 mM, 68% inhibition, 10 mM, 8% inhibition) [Kito 1969]; DL-glycerol 3-phosphate (0.05 mM, 26% inhibition) [Kito 1969]; glycerol 3-phosphate (50% inhibition with 0.035 mM, sigmoid inhibition curve, competitive inhibition vs. glycerone phosphate, uncompetitive vs. NADPH) [Kito 1969]; K2PO4- (100 mM, 95% inhibition, 10 mM, 27% inhibition) [Kito 1969]; K2SO4 (100 mM, 60% inhibition) [Kito 1969]; KCl (100 mM, 47% inhibition) [Kito 1969]; Na2PO4- (100 mM, 92% inhibition, 10 mM, 27% inhibition) [Kito 1969]; Na2SO4 (100 mM, 63% inhibition) [Kito 1969]; NaCl (100 mM, 47% inhibition) [Kito 1969]; NH4Cl (100 mM, 37% inhibition) [Kito 1969]; palmitoyl-CoA (0.0015 mM, 52% inhibition) [Kito 1969]; dihydroxyacetone phosphate (noncompetitive versus NADP+) [Edgar 1978b]; NADP+ (competitive versus NADPH) [Edgar 1978b]; NADPH (competitive versus NADP+) [Edgar 1978b]; sn-glycerol-3-phosphate (product inhibition at an allosteric, regulatory site, competitive versus dihydroxyacetone phosphate, noncompetitive versus NADPH, the wild-type enzyme is feedback inhibited) [Edgar 1978b]; 2',5'-ADP [Edgar 1980]; 3,4-dihydroxybutyl 1-phosphonate (competitive versus dihydroxyacetone phosphate, binding to a regulatory site) [Edgar 1980]; ADP [Edgar 1980]; ADP-ribose [Edgar 1980]; AMP [Edgar 1980]; ATP [Edgar 1980]; ethylene glycol phosphate (binding to the active site) [Edgar 1980]; NAD+ [Edgar 1980]; NADP+ [Edgar 1980]; NMN [Edgar 1980]; sn-glycerol-3-phosphate (the wild-type enzyme is feedback regulated, competitive versus dihydroxyacetone phosphate, binding to a regulatory site) [Edgar 1980]
Ki in Escherichia coli: inhibition kinetics [Edgar 1978b]; 0.0044 mM for sn-glycerol-3-phosphate (pH 7.4, 23°C, wild-type enzyme) [Edgar 1978b]; 0.043 mM for sn-glycerol-3-phosphate (pH 7.4, 23°C, resistant mutant enzyme) [Edgar 1978b]; product inhibition kinetics [Edgar 1980]; 0.1 mM for ADP-ribose (pH 7.4, 23°C, wild-type enzyme) [Edgar 1980]; 0.19 mM for NADP+ (pH 7.4, 23°C, feedback-resistant mutant enzyme) [Edgar 1980]; 0.2 mM for NAD+ (pH 7.4, 23°C, wild-type enzyme) [Edgar 1980]; 0.21 mM for ADP-ribose (pH 7.4, 23°C, feedback-resistant mutant enzyme) [Edgar 1980]; 0.22 mM for NAD+ (pH 7.4, 23°C, feedback-resistant mutant enzyme) [Edgar 1980]; 0.25 mM for NADP+ (pH 7.4, 23°C, wild-type enzyme) [Edgar 1980]; 0.7 mM for ADP (pH 7.4, 23°C, feedback-resistant mutant enzyme) [Edgar 1980]; 0.8 mM for ADP (pH 7.4, 23°C, wild-type enzyme) [Edgar 1980]; 1.4 mM for ethylene glycol phosphate (pH 7.4, 23°C, wild-type and feedback-resistant mutant enzyme) [Edgar 1980]; 1.4 mM for ATP (pH 7.4, 23°C, wild-type enzyme and feedback-resistant mutant enzyme) [Edgar 1980]; 1.8 mM for 2',5'-ADP (pH 7.4, 23°C, wild-type enzyme) [Edgar 1980]; 2 mM for 2',5'-ADP (pH 7.4, 23°C, feedback-resistant mutant enzyme) [Edgar 1980]; 4.8 mM for AMP (pH 7.4, 23°C, feedback-resistant mutant enzyme) [Edgar 1980]; 5 mM for AMP (pH 7.4, 23°C, wild-type enzyme) [Edgar 1980]; 10 mM for NMN (pH 7.4, 23°C, wild-type enzyme and feedback-resistant mutant enzyme) [Edgar 1980]
KM in Escherichia coli: 0.01 mM for NADPH [Kito 1969]; 0.17 mM for glycerone phosphate [Kito 1969]; 0.21 mM for glycerol-3-phosphate [Kito 1969]; kinetics and bimolecular kinetic mechanism [Edgar 1978b]; 0.0037 mM for NADPH (pH 7.4, 23°C, feedback-resistant mutant enzyme) [Edgar 1980]; 0.004 mM for NADH (pH 7.4, 23°C, feedback-resistant mutant enzyme) [Edgar 1980]; 0.0041 mM for NADPH (pH 7.4, 23°C, wild-type mutant enzyme) [Edgar 1980]; 0.0045 mM for NADH (pH 7.4, 23°C, wild-type mutant enzyme) [Edgar 1980]; 0.005 mM for reduced nicotinamide hypoxanthine dinucleotide (pH 7.4, 23°C, wild-type mutant enzyme and feedback-resistant mutant enzyme) [Edgar 1980]
Specific activity in Escherichia coli: 4800 µmol/min/mg [Kito 1969]
Function in Escherichia coli: physiological function (in transgenic Arabidopsis thaliana lines with a feedback-resistant glycerol-3-phosphate dehydrogenase gene from Escherichia coli, feedback-resistant glycerol-3-phosphate dehydrogenase is detected in the cytosol, but augmented glycerol-3-phosphate levels are observed in the cytosol as well as in chloroplasts. Glycerolipid composition and fatty acid positional distribution analyses reveal an altered fatty acid flux that affects not only the molar ratios of glycerolipid species but also their fatty acid composition. Changes in glycerol-3-phosphate metabolism cause altered expression of a broad array of genes. Transcript levels of the enzymes involved in the prokaryotic pathway are mostly induced, whereas genes of the eukaryotic pathway enzymes are largely suppressed) [Shen 2010]
Variants in Escherichia coli: existence of a naturally occurring feedback inhibition-resistant mutant [Edgar 1978b, Edgar 1980]
pH optimum in Escherichia coli: 7.4 [Kito 1969]; 7.4 (assay at) [Edgar 1978b, Edgar 1980]
Temperature optimum in Escherichia coli: 23 °C (assay at) [Edgar 1978b, Edgar 1980]
Purification in Escherichia coli: streptomycin, ammonium sulfate, DEAE-Sephadex, Sephadex G-150, DEAE-Sephadex [Kito 1969]
Application in Escherichia coli: agriculture (in transgenic Arabidopsis thaliana lines with a feedback-resistant glycerol-3-phosphate dehydrogenase gene from Escherichia coli, feedback-resistant glycerol-3-phosphate dehydrogenase is detected in the cytosol, but augmented glycerol-3-phosphate levels are observed in the cytosol as well as in chloroplasts. Glycerolipid composition and fatty acid positional distribution analyses reveal an altered fatty acid flux that affects not only the molar ratios of glycerolipid species but also their fatty acid composition. Changes in glycerol-3-phosphate metabolism cause altered expression of a broad array of genes. Transcript levels of the enzymes involved in the prokaryotic pathway are mostly induced, whereas genes of the eukaryotic pathway enzymes are largely suppressed) [Shen 2010]; synthesis (development of a whole-cell biocatalyst for NAD(P)H cofactor regeneration that employs permeabilized Escherichia coli cells in which the glpD and gldA genes are deleted and the gpsA gene is overexpressed. The biocatalyst involves an economical substrate, bifunctional regeneration of NAD(P)H, and simple reaction conditions as well as a stable environment for enzymes, and is applicable to a variety of oxidoreductase reactions requiring NAD(P)H regeneration) [Rho 2018]
Names used in Escherichia coli: sn-glycerol-3-phosphate dehydrogenase [Edgar 1978b, Edgar 1980]; GpsA [Shen 2010, Rho 2018]; G3PD [Lakshmanan 2015]; NADP-dependent glycerol-3-phosphate dehydrogenase [Lakshmanan 2015]

Protein in Escherichia coli K-12: gpsA (P0A6S7) (and strain BB26-36-R2) [Edgar 1978a]
Natural substrates and products in Escherichia coli K-12: glycerone phosphate + NAD(P)H <=> sn-glycerol-3-phosphate + NAD(P)+ (the enzyme is required for biosynthesis of sn-glycerol-3-phosphate, overview) [Edgar 1978a]
Substrates and products in Escherichia coli K-12: glycerone phosphate + NAD(P)H <=> sn-glycerol-3-phosphate + NAD(P)+ (i.e. dihydroxyacetone phosphate) [Edgar 1978a]
Cofactors in Escherichia coli K-12: NAD+ [Edgar 1978a]; NADH [Edgar 1978a]; NADP+ [Edgar 1978a]; NADPH [Edgar 1978a]
Inhibitors (-) in Escherichia coli K-12: sn-glycerol-3-phosphate (the wild-type enzyme is feedback inhibited) [Edgar 1978a]
Specific activity in Escherichia coli K-12: 70 µmol/min/mg (purified wild-type enzyme) [Edgar 1978a]
Variants in Escherichia coli K-12: existence of a naturally occurring feedback inhibition-resistant mutant in strain BB26-36-R2 [Edgar 1978a]
Subunits in Escherichia coli K-12: dimer (2 * 32500, native wild-type enzyme, SDS-PAGE, 2 * 25900, wild-type enzyme, denaturing sedimentation equilibrium analysis, 2 * 26000, feedback inhibition-resistant mutant, sedimentation equilibrium analysis) [Edgar 1978a]
Molecular weight in Escherichia coli K-12: 25900 Da (2 * 32500, native wild-type enzyme, SDS-PAGE, 2 * 25900, wild-type enzyme, denaturing sedimentation equilibrium analysis, 2 * 26000, feedback inhibition-resistant mutant, sedimentation equilibrium analysis) [Edgar 1978a]; 26000 Da (2 * 32500, native wild-type enzyme, SDS-PAGE, 2 * 25900, wild-type enzyme, denaturing sedimentation equilibrium analysis, 2 * 26000, feedback inhibition-resistant mutant, sedimentation equilibrium analysis) [Edgar 1978a]; 32500 Da (2 * 32500, native wild-type enzyme, SDS-PAGE, 2 * 25900, wild-type enzyme, denaturing sedimentation equilibrium analysis, 2 * 26000, feedback inhibition-resistant mutant, sedimentation equilibrium analysis) [Edgar 1978a]; 48300 Da (feedback inhibition-resistant mutant, sedimentation equilibrium analysis) [Edgar 1978a]; 49000 Da (wild-type enzyme, gel filtration) [Edgar 1978a]; 50000 Da (feedback inhibition-resistant mutant, gel filtration) [Edgar 1978a]; 50700 Da (wild-type enzyme, sedimentation equilibrium analysis) [Edgar 1978a]
pH optimum in Escherichia coli K-12: 7.4 (assay at) [Edgar 1978a]
Temperature optimum in Escherichia coli K-12: 23 °C (assay at) [Edgar 1978a]
pI in Escherichia coli K-12: 6 (isoelectric focusing) [Edgar 1978a]
Storage in Escherichia coli K-12: -20°C, purified concentrated wild-type enzyme, 50% glycerol, 25 mM Tris-HCl, pH 7.4, 0.5 mM DTT, 0.2 M NaCl, 5 mM glycerol-3-phosphate, 1 month, over 90% remaining activity [Edgar 1978a]
Purification in Escherichia coli K-12: native wild-type enzyme from Escherichia coli K12 12000fold by streptomycin and ammonum sulfate fractionation, adsorption, hydroxy apatite, and anion exchange chromatography, and gel filtration to over 95% purity, feedback inhibition-resistant mutant from strain BB26-36-R2 [Edgar 1978a]
Names used in Escherichia coli K-12: sn-glycerol-3-phosphate dehydrogenase [Edgar 1978a]

Protein in Oryctolagus cuniculus: studied in [Kim 1968]
Cofactors in Oryctolagus cuniculus: NAD+ [Kim 1968]
Inhibitors (-) in Oryctolagus cuniculus: adenosine (competitive vs. NAD+) [Kim 1968]; Adenosine diphosphate (competitive vs. NAD+) [Kim 1968]; adenosine diphosphoribose (competitive vs. NAD+) [Kim 1968]; adenylic acid (competitive vs. NAD+) [Kim 1968]; N1-butylnicotinamide chloride (competitive vs. NAD+) [Kim 1968]; N1-decylnicotinamide chloride (competitive vs. NAD+) [Kim 1968]; N1-dodecylnicotinamide chloride (competitive vs. NAD+) [Kim 1968]; N1-ethylnicotinamide chloride (competitive vs. NAD+) [Kim 1968]; N1-heptylnicotinamide chloride (competitive vs. NAD+) [Kim 1968]; N1-hexylnicotinamide chloride (competitive vs. NAD+) [Kim 1968]; N1-methylnicotinamide chloride (competitive vs. NAD+) [Kim 1968]; N1-nonylnicotinamide chloride (competitive vs. NAD+) [Kim 1968]; N1-octylnicotinamide chloride (competitive vs. NAD+) [Kim 1968]; N1-pentylnicotinamide chloride (competitive vs. NAD+) [Kim 1968]; N1-propylnicotinamide chloride (competitive vs. NAD+) [Kim 1968]; N1-undecylnicotinamide chloride (competitive vs. NAD+) [Kim 1968]

Protein in Rickettsia prowazekii: gpsA (Q9ZDA0) [Frohlich 2010]
Substrates and products in Rickettsia prowazekii: glycerone phosphate + NADH + H+ <=> sn-glycerol 3-phosphate + NAD+ [Frohlich 2010]; glycerone phosphate + NADPH + H+ <=> sn-glycerol 3-phosphate + NADP+ (favoured reaction direction) [Frohlich 2010]; sn-glycerol 3-phosphate + NADP+ <=> glycerone phosphate + NADPH + H+ [Frohlich 2010]
Cofactors in Rickettsia prowazekii: NADH (NADPH is preferred over NADH as the cofactor) [Frohlich 2010]; NADPH (NADPH is preferred over NADH as the cofactor) [Frohlich 2010]
KM in Rickettsia prowazekii: 0.048 mM for NADPH (pH 7.4, temperature not specified in the publication) [Frohlich 2010]; 0.528 mM for glycerone phosphate (cosubstrate NADPH, pH 7.4, temperature not specified in the publication) [Frohlich 2010]
Function in Rickettsia prowazekii: physiological function (Rickettsia prowazekii is unable to synthesize glycerone phosphate as a substrate for the GpsA enzymatic reaction. Purified Rickettsia prowazekii transports and incorporates glycerone phosphate into phospholipids, implicating a role for GpsA in vivo as part of a rickettsial G3P acquisition pathway for phospholipid biosynthesis) [Frohlich 2010]
Variants in Rickettsia prowazekii: heterologous expression in Escherichia coli complements an Escherichia coli gpsA mutant [Frohlich 2010]
Subunits in Rickettsia prowazekii: x * 36600, SDS-PAGE and calculated for His-tagged protein [Frohlich 2010]
Molecular weight in Rickettsia prowazekii: 36600 Da (x * 36600, SDS-PAGE and calculated for His-tagged protein) [Frohlich 2010]
Cloning in Rickettsia prowazekii: expression in Escherichia coli [Frohlich 2010]
Purification in Rickettsia prowazekii: recombinant protein [Frohlich 2010]
Names used in Rickettsia prowazekii: G3PDH [Frohlich 2010]; GpsA [Frohlich 2010]; RP442 [Frohlich 2010]

Protein in Wickerhamiella versatilis: studied in [Watanabe 2008]
Substrates and products in Wickerhamiella versatilis: sn-glycerol 3-phosphate + NAD(P)+ -> glycerone phosphate + NAD(P)H + H+ [Watanabe 2008]
Variants in Wickerhamiella versatilis: glycerol 3-phosphate dehydrogenase gene (CvGPD1) from salt-tolerant yeast Candida versatilisis is expressed in glycerol synthesis-deficient Saccharomyces cerevisiae cells, the salt tolerance of the recombinant strain is enhanced, and NADP+-dependent GPDH, Cvgpd1p synthesis and recovery of glycerol synthesis are confirmed. The transcription of CvGPD1 in Candida versatilis cells is stimulated by high concentrations of NaCl [Watanabe 2008]
pH optimum in Wickerhamiella versatilis: 8.5 (assay at) [Watanabe 2008]
Names used in Wickerhamiella versatilis: CvGPD1 [Watanabe 2008]; glycerol 3-phosphate dehydrogenase [Watanabe 2008]; GPDH [Watanabe 2008]

Protein in Aspergillus oryzae: studied in [Ruijter 2004]
Specific activity in Aspergillus oryzae: 0.011 µmol/min/mg (during growth on wheat dough at water activity at the time of harvest 0.98) [Ruijter 2004]; 0.012 µmol/min/mg (during growth on wheat dough at water activity at the time of harvest 0.96) [Ruijter 2004]; 0.014 µmol/min/mg (during growth on wheat grains at water activity at the time of harvest 0.97) [Ruijter 2004]; 0.028 µmol/min/mg (during growth on wheat grains at water activity at the time of harvest 1.00) [Ruijter 2004]
Source tissue in Aspergillus oryzae: mycelium [Ruijter 2004]

References:
[Kito 1969] Kito, M.; Pizer, L.I. Purification and regulatory properties of the biosynthetic L-glycerol 3-phosphate dehydrogenase from Escherichia coli (1969), J. Biol. Chem., 244, 3316-3323.
[Kim 1968] Kim, S.J.; anderson, B.M. Properties of the nicotinamide adenine dinucleotide-binding sites of L-alpha-glycerolphosphate dehydrogenase (1968), J. Biol. Chem., 243, 3351-3356.
[Ruijter 2004] Ruijter, G.J.G.; Visser, J.; Rinzema, A. Polyol accumulation by Aspergillus oryzae at low water activity in solid-state fermentation (2004), Microbiology, 150, 1095-1101.
[Edgar 1978a] Edgar, J.R.; Bell, R.M. Biosynthesis in Escherichia coli of sn-glycerol 3-phosphate, a precursor of phospholipid. Purification and physical characterization of wild type and feedback-resistant forms of the biosynthetic sn-glycerol-3-phosphate dehydrogenase (1978), J. Biol. Chem., 253, 6348-6353.
[Edgar 1978b] Edgar, J.R.; Bell, R.M. Biosynthesis in Escherichia coli of sn-glycerol 3-phosphate, a precursor of phospholipid. Kinetic characterization of wild type and feedback-resistant forms of the biosynthetic sn-glycerol-3-phosphate dehydrogenase (1978), J. Biol. Chem., 253, 6354-6363.
[Edgar 1980] Edgar, J.R.; Bell, R.M. Biosynthesis in Escherichia coli of sn-glycerol-3-phosphate, a precursor of phospholipid. Further kinetic characterization of wild type and feedback-resistant forms of the biosynthetic sn-glycerol-3-phosphate dehydrogenase (1980), J. Biol. Chem., 255, 3492-3497.
[Watanabe 2008] Watanabe, Y.; Nagayama, K.; Tamai, Y. Expression of glycerol 3-phosphate dehydrogenase gene (CvGPD1) in salt-tolerant yeast Candida versatilis is stimulated by high concentrations of NaCl (2008), Yeast, 25, 107-116.
[Frohlich 2010] Frohlich, K.M.; Roberts, R.A.; Housley, N.A.; Audia, J.P. Rickettsia prowazekii uses an sn-glycerol-3-phosphate dehydrogenase and a novel dihydroxyacetone phosphate transport system to supply triose phosphate for phospholipid biosynthesis (2010), J. Bacteriol., 192, 4281-4288.
[Shen 2010] Shen, W.; Li, J.Q.; Dauk, M.; Huang, Y.; Periappuram, C.; Wei, Y.; Zou, J. Metabolic and transcriptional responses of glycerolipid pathways to a perturbation of glycerol 3-phosphate metabolism in Arabidopsis (2010), J. Biol. Chem., 285, 22957-22965.
[Lakshmanan 2015] Lakshmanan, M.; Yu, K.; Koduru, L.; Lee, D.Y. In silico model-driven cofactor engineering strategies for improving the overall NADP(H) turnover in microbial cell factories (2015), J. Ind. Microbiol. Biotechnol., 42, 1401-1414.
[Rho 2018] Rho, H.; Choi, K. Cofactor regeneration using permeabilized Escherichia coli expressing NAD(P)+-dependent glycerol-3-phosphate dehydrogenase (2018), J. Microbiol. Biotechnol., 28, 1346-1351 .